# Sodium picosulfate hydrate, magnesium oxide and citric acid, anhydrous
KEGG drug D10793
Also called: Picoprep (TN); Prepopik (TN); Clenpiq (TN)

[Properties]
Component: Sodium picosulfate hydrate, Magnesium oxide, Citric acid, anhydrous

[Efficacy]
Laxative

[Classification]
Anatomical Therapeutic Chemical (ATC) classification > A ALIMENTARY TRACT AND METABOLISM > A06 DRUGS FOR CONSTIPATION > A06A DRUGS FOR CONSTIPATION > A06AB Contact laxatives > A06AB58 Sodium picosulfate, combinations
USP drug classification > Gastrointestinal Agents > Gastrointestinal Agents, Other > Citric Acid/ Magnesium Oxide/ Picosulfate Sodium
Therapeutic category of drugs in Japan > 7  Agents not mainly for therapeutic purpose > 79  Other agents not mainly for therapeutic purpose > 799  Miscellaneous > 7990  Miscellaneous
New drug approvals in the USA [br08319.html] > New molecular entities and new therapeutic biological products

[Comment]
Cleansing of the colon as a preparation for colonoscopy
Therapeutic category: 7990
ATC code: A06AB58
Product: D10793<JP/US>

[Cross-references]
PubChem: 316933529
